SynGO synapse annotation of GAD1
GO-CAM causal activity model. Organism: Homo sapiens.
Rationale: Abstract: "We have used a retroviral cDNA expression system to drive the expression of the different forms of glutamic acid decarboxylase (GAD65, GAD67, or both). Individual clones of engineered Rat-1 cells make the appropriate GAD mRNAs and GAD polypeptides, show GAD enzymatic activity, and make GABA." Note: - GAD's glutamate decarboxylase activity converts L-Glutamate into 4-aminobutanoate (GABA). - The neurotransmitter role of GABA in the CNS is well established. - This activity is not shown in vivo in any known publications known at the time of this writing.. Experimental description: - Overexpressed GAD1; GAD67 is of human species.
Gene products: GAD1

Annotated activities:
1. activity of GAD1 [PMID 8336154]
   part of: obsolete neurotransmitter biosynthetic process [PMID 8336154]